isoliquiritigenin
Sus scrofa, Comparative Toxicogenomics Database, MeSH C040920

Effects on cell and tissue processes:
- isoliquiritigenin results in decreased alpha-amylase activity, in Pancreas (PMID 28724199)
